Tbpl2 (MGI:MGI:2684058)
Organism: Mus musculus
Type: Gene Ontology causal activity model

Annotated activities:
- Tbpl2 has DNA binding [direct assay: PMID 17109819]
Other statements:
- Tbpl2 (located in cytoplasm) [direct assay: PMID 17109819]
- Tbpl2 (located in nucleus (part of ovary growing follicle; part of oocyte)) [direct assay: PMID 17641088]
- Tbpl2 (located in nucleus (part of ovary primordial follicle; part of oocyte)) [direct assay: PMID 17641088]
- Tbpl2 (located in nucleus) [direct assay: PMID 17109819]